Organism: Trichlorobacter lovleyi (strain ATCC BAA-1151 / DSM 17278 / SZ) (Geobacter lovleyi)

Sub-pathway: (S)-tetrahydrodipicolinate from L-aspartate
Step 3 of 4: 4-hydroxy-tetrahydrodipicolinate synthase, gene dapA (Glov_3043), UniProt B3E936, EC 4.3.3.7
  L-aspartate 4-semialdehyde + pyruvate = (2S,4S)-4-hydroxy-2,3,4,5-tetrahydrodipicolinate + H2O + H(+) [RHEA:34171]
  Location: Cytoplasm
  Function: Catalyzes the condensation of (S)-aspartate-beta-semialdehyde [(S)-ASA] and pyruvate to 4-hydroxy-tetrahydrodipicolinate (HTPA).
  Evidence for the pathway: by sequence model
Step 4 of 4: 4-hydroxy-tetrahydrodipicolinate reductase, gene dapB (Glov_3042), UniProt B3E935, EC 1.17.1.8
  (S)-2,3,4,5-tetrahydrodipicolinate + NAD(+) + H2O = (2S,4S)-4-hydroxy-2,3,4,5-tetrahydrodipicolinate + NADH + H(+) [RHEA:35323]
  (S)-2,3,4,5-tetrahydrodipicolinate + NADP(+) + H2O = (2S,4S)-4-hydroxy-2,3,4,5-tetrahydrodipicolinate + NADPH + H(+) [RHEA:35331]
  Location: Cytoplasm
  Function: Catalyzes the conversion of 4-hydroxy-tetrahydrodipicolinate (HTPA) to tetrahydrodipicolinate.
  Evidence for the pathway: by sequence model

Sub-pathway: LL-2,6-diaminopimelate from (S)-tetrahydrodipicolinate (aminotransferase route)
Step 1 of 1: LL-diaminopimelate aminotransferase, gene dapL (Glov_3040), UniProt B3E933, EC 2.6.1.83
  (2S,6S)-2,6-diaminopimelate + 2-oxoglutarate = (S)-2,3,4,5-tetrahydrodipicolinate + L-glutamate + H2O + H(+) [RHEA:23988]
  Cofactors: pyridoxal 5'-phosphate
  Evidence for the pathway: by sequence model

Pathway: L-lysine biosynthesis via DAP pathway (amino-acid biosynthesis) in Trichlorobacter lovleyi (strain ATCC BAA-1151 / DSM 17278 / SZ) (Geobacter lovleyi).
